Target: HS1BP3
Organism: Homo sapiens
Identifier: Q53T59
Protein name: HCLS1-binding protein 3

Regulation collected from pathway and interaction resources:
1. BRD4 (Bromodomain-containing protein 4) induces transcription of HS1BP3 [IntAct; PMID 24360279]
2. CTCF (Transcriptional repressor CTCF) induces transcription of HS1BP3 [DoRothEA-A, ENCODE-proximal, HOCOMOCO, JASPAR, ORegAnno, PAZAR, DoRothEA confidence A; PMID 22951020]

Intercellular roles and location: intracellular